Diazinon
Capra hircus, Comparative Toxicogenomics Database, MeSH D003976

Diazinon results in decreased activity of protein:
- ACHE, BCHE (PMID 16293993)
